Vitamin B6 metabolism in an unnamed organism
Subsystem of iKS1317 (BioModels BIOMD0000001087), a genome-scale metabolic model of an unnamed organism. It holds 9 reactions and 11 genes.
The model assigns no subsystems; reactions are grouped by the KEGG pathway of their KEGG reaction, so a group may be only a fragment of its pathway.

reaction | equation | compartment | EC | gene rule | PMID
Erythrose 4-phosphate dehydrogenase | D-Erythrose 4-phosphate + H2O + Nicotinamide adenine dinucleotide ⇌ 4-Phospho-D-erythronate + 2 H+ + Nicotinamide adenine dinucleotide - reduced | cytoplasm | 1.2.1.72 | SCO1947 or SCO7040 or SCO7511 | -
O-Phospho-4-hydroxy-L-threonine:2-oxoglutarate aminotransferase | L-Glutamate + 2-Oxo-3-hydroxy-4-phosphobutanoate ⇌ 2-Oxoglutarate + O-Phospho-4-hydroxy-L-threonine | cytoplasm | 2.6.1.52 | SCD19.21c [SCO4366] | -
4-Hydroxy-L-threonine synthase | H2O + O-Phospho-4-hydroxy-L-threonine → 4-Hydroxy-L-threonine + Phosphate | cytoplasm | 4.2.3.1 | SCD95A.26 [SCO4293] or SCO5355 | -
pyridoxamine kinase | ATP + Pyridoxamine → ADP + H+ + Pyridoxamine 5'-phosphate | cytoplasm | 2.7.1.35 | - | -
pyridoxamine 5'-phosphate oxidase | H2O + O2 + Pyridoxamine 5'-phosphate → Hydrogen peroxide + Ammonium + Pyridoxal 5'-phosphate | cytoplasm | 1.4.3.5 | SCD10.19c [SCO4387] or SC6F11.16c [SCO4418] | -
D-alanine transaminase | D-Alanine + Pyridoxal 5'-phosphate → Pyridoxamine 5'-phosphate + Pyruvate | cytoplasm | - | 2SCG4.03c [SCO1087] or glyA [SCO4837] or glyA [SCO5470] or SCO5364 | -
pyridoxal kinase | ATP + Pyridoxal → ADP + H+ + Pyridoxal 5'-phosphate | cytoplasm | 2.7.1.35 | - | -
pyridoxine kinase | ATP + Pyridoxine → ADP + H+ + Pyridoxine 5'-phosphate | cytoplasm | 2.7.1.35 | - | -
pyridoxine 5'-phosphate oxidase | O2 + Pyridoxine 5'-phosphate → Hydrogen peroxide + Pyridoxal 5'-phosphate | cytoplasm | 1.4.3.5 | SCD10.19c [SCO4387] or SC6F11.16c [SCO4418] | -